MNXR157070: Exchange of ProProArg

Reaction: Prolyl-Prolyl-Arginine [side 1] = Prolyl-Prolyl-Arginine [side 2]
Mass and charge balanced. Transport between compartments.
Compounds:
- Prolyl-Prolyl-Arginine (MNXM744860; biggM:proproarg), C16H29N6O4, charge 1, SMILES NC(=[NH2+])NCCC[C@@H](NC(=O)[C@H]1CCCN1C(=O)C1CCCN1)C(=O)O

The same reaction in each source database:
- BiGG EX_proproarg_e (Exchange of ProProArg): Prolyl-Prolyl-Arginine [model boundary] = Prolyl-Prolyl-Arginine [extracellular]
